chlorophyll a degradation II

Organism: Arabidopsis thaliana
Source: AraCyc PMN 17

Reactions in order:
1. chlorophyll a + 3 H+ => pheophytin a + Mg2+ (EC 4.99.1.10; RXN-8378)
   enzyme: magnesium dechelatase, encoded by AT4G11911, AT4G22920, AT4G11910, AT1G44000
2. pheophytin a + H2O => pheophorbide a + phytol + 2 H+ (EC 3.1.1.14; RXN-8357)
   enzyme: chlorophyllase, encoded by AT4G25290, AT5G38520, AT4G36530, AT5G19850
   enzyme: pheophytinase a, encoded by CRN1 (AT5G13800); evidence: PMID 19304936. Note: Pheophytinase (PPH) in Arabidopsis acts to dephytylate pheophytin (phein), a Mg-free chlorophyll pigment, based on in vitro assays and the metabolic phenotype of pph-1 mutants [PMID 19304936]. Ser-221 is likely an active site residue in this protein since complementation of the pph-1 mutant as well as the in vitro activity of this enzyme depend upon this amino acid. In addition, PPH does not appear to use chlorophyll as a substrate in vitro [PMID 19304936]. PPH localizes to the chloroplast, most likely as a soluble protein in the stroma. PHH transcript levels rise during senescence indicating that this enzyme likely plays a role in chlorophyll breakdown in senescing leaves. The lack of degradation of thylakoid membranes and the accumulation of chlorophyll degradation intermediates in these leaves with a "stay-green" phenotype in pph-1 further support this hypothesis [PMID 19304936]. Based on sequence similarity, orthologs of PPH may be distributed widely in algae and land plants, but they do not appear to be present in cyanobacteria [PMID 19304936].
3. pheophorbide a + dioxygen + 2 reduced ferredoxin [iron-sulfur] cluster + 2 H+ => epoxypheophorbide a + H2O + 2 oxidized ferredoxin [iron-sulfur] cluster (RXN-17252)
   no enzyme is linked to this step in the database
4. epoxypheophorbide a + H2O => red chlorophyll catabolite (RXN-17253; spontaneous)
5. red chlorophyll catabolite + 2 reduced ferredoxin [iron-sulfur] cluster + 2 H+ => primary fluorescent chlorophyll catabolite + 2 oxidized ferredoxin [iron-sulfur] cluster (EC 1.3.7.12; RXN-7741)
   enzyme: red chlorophyll catabolite reductase, encoded by RCCR (AT4G37000); evidence: PMID 10743659, 12223835. Note: The Arabidopsis thaliana RCCR gene was expressed in E. coli and shown to encode a protein with red chlorophyll catabolite (RCC) reductase activity. This enzyme catalyzes the reduction of the C20/21 double bond of RCC [PMID 10743659] to form a primary fluorescent catabolite (pFCC). This step depends on the presence of reduced ferredoxin (Fd) which is generated either by NADPH through the pentose phosphate cycle or by the action of photosystem I [PMID 12223835]. The enzyme was shown to catalyze the formation of two stereoisomeric forms of pFCC: pFCC-1 and pFCC-2 (as well as another unidentified third catabolite) [PMID 10743659]. Interestingly, whilst the native enzyme would catabolize the formation of both stereoisomers, the E. coli recombinant protein would predominantly produce pFCC-1. It has been postulated that RCCR stereospecificity might be defined through its interaction with pheophorbide a oxygenase [PMID 12223836, 10743659].

Genes (14): AT4G11911, NYE1, AT4G11910, AT1G44000, AT4G25290, PPH, AT5G38520, AT4G36530, AT5G19850, ACD2, ACD1, ACD1-LIKE, TIC55-II, FdC1

Identifier: PWY-6927
Pathway class: Chlorophyll a Degradation
Linked pathways: chlorophyll a -> chlorophyll cycle; phytol -> phytol salvage pathway
References: PMID 16448336, 19304932, 17996203, 19304936, 21934147, 20727617, 15012204

Summary:
Supporting evidence for this pathway in Arabidopsis thaliana col: This pathway is on the list of Accept-If-Predicted Pathways (AIPP) generated for the COMET project, which includes pathways that are present widely throughout the plant kingdom. The AIPP list contains pathways that are automatically accepted if they are predicted for any plant species database. However, AIPP pathways are not automatically imported into databases if they are not predicted by the Pathologic program. Summary from MetaCyc: General Background Chlorophyll degradation, corresponding to the loss of green color, is an integral part of leaf senescence and fruit ripening [PMID 16113212, 15012204, 10767575, 12675736]. Chlorophyll degradation may follow one of two routes, likely depending on the physiogical context in which it occurs. This pathway, chlorophyll a degradation II, begins in the chloroplast and may be the primary route for chlorophyll degradation in senescing leaves in Arabidopsis thaliana and other species, such as broccoli (Brassica oleracea) [PMID 19304936, 20727617]. Meanwhile, the chlorophyll a degradation I pathway may be cytosolic and may operate during fruit senescence and in response to pathogens and wounding [PMID 15598807, 18633118]. Both of these pathways appear to lead to the production of a colourless, blue-fluorescing intermediate (primary fluorescent chlorophyll catabolite or pFCC) via the formation of a red chlorophyll catabolite (RCC). Following export of pFCC from the chloroplast, the final steps of chlorophyll catabolism are species-specific and involve a diversity of modifications of pFCC before the catabolites are finally stored in the vacuole in the form of a nonfluorescent chlorophyll catabolite, or NCCs [PMID 15012204, 16448336]. NCCs share a common tetrapyrrolic skeleton with an oxygenolytically opened porphyrin macrocycle, with peripheral, species-specific modification at several side chains within different NCCs. The final conversion of modified FCCs to NCCs is a non-enzymatic reaction catalyzed by the acidic vacuolar pH. About This Pathway In this route of chlorophyll degradation, the magnesium is removed from chlorophyll a prior to the dephytylation step. The first enzyme in this pathway has not been discovered to date, but the pheophyinase (PPH) enzyme catalyzing the second reaction in Arabidopsis thaliana has been identified and characterized [PMID 19304936]. Evidence for this alternative route was collected after it was observed that the two chlorophyllases that catalyze the first step of the chlorophyll a degradation I variant pathway are not required for chlorophyll breakdown during leaf senescence in Arabidopsis thaliana [PMID 17996203]. It was also noted that PPH transcript levels are upregulated in senescing Arabidopsis leaves [PMID 19304936]. The next two steps, which are shared by both variant pathways, are decisive in the loss of green colour. The ring-opening of, and production of the first identifiable colourless product pFCC from pheophorbide a requires two proteins from gerontoplasts membranes and stroma. Opening of the ring through oxygenolysis of pheophorbide a is catalyzed by the membrane-localized, nonheme iron-containing monooxygenase, pheophorbide a oxygenase (PaO) which yields red bilin RCC. This compound is channeled to RCCR which further reduces it to form pFCC. Both enzymes use reduced ferredoxin as immediate electron donor [PMID 15012204].
